Azide (cpd21174) in ModelSEED biochemistry

formula N3, charge -1, mass 43.0; SMILES [N-]=[N+]=[N-]; InChIKey IVRMZWNICZWHMI-UHFFFAOYSA-N

Synonyms: Azide ion; Hydrazoate; NaN3; Nitrogen ion (N3-); hydrazoic acid; trinitride (1-)

KEGG C19935; MetaCyc CPD-2841

Formed in:
- Azide [inside] <=> Azide [outside] (rxn39141)
Consumed in:
- NO + Azide <=> N2 + Nitrous oxide (rxn16649, EC 1.7.1.14)